4-Hydroxy-6-methylpretetramide (cpd04032) in ModelSEED biochemistry

formula C20H14NO7, charge -1, mass 381.0; SMILES Cc1c2cccc(O)c2c(O)c2c([O-])c3c(O)c(C(N)=O)c(O)c(O)c3cc12; InChIKey WSYJHDYOVBGOSR-UHFFFAOYSA-M

Synonyms: 1,3,4,10,11,12-hexahydroxy-6-methyltetracene-2-carboxamide

KEGG C06628; MetaCyc CPD-19274; ChEBI 28464

Formed in:
- NADPH + H+ + 4-Dedimethylamino-4-oxo-anhydrotetracycline => H2O + NADP + 4-Hydroxy-6-methylpretetramide (rxn03760)
- 6-Methylpretetramide => 4-Hydroxy-6-methylpretetramide (rxn03761)
- NADPH + O2 + H+ + 6-Methylpretetramide => H2O + NADP + 4-Hydroxy-6-methylpretetramide (rxn14053, EC 1.14.-.-, 1.14.13.232)
Consumed in:
- H2O + NADP + 4-Hydroxy-6-methylpretetramide <=> NADPH + H+ + 4-Dedimethylamino-4-oxo-anhydrotetracycline (rxn06918)
- NADPH + O2 + H+ + 4-Hydroxy-6-methylpretetramide => H2O + NADP + 4-Dedimethylamino-4-oxo-anhydrotetracycline (rxn14292, EC 1.14.-.-, 1.14.13.233)